MNXR153401: 2-deoxy-D-ribose-5-phosphate acetaldehyde-lyase (D-glyceraldehyde-3-phosphate-forming)

Reaction: D-glyceraldehyde 3-phosphate (MNXM1372045) + acetaldehyde (MNXM75) = 2-deoxy-D-ribose 5-phosphate (MNXM732594)
Mass and charge balanced.
EC numbers: 4.1.2.4 (deoxyribose-phosphate aldolase)

The same reaction in each source database:
- KEGG R01066 (2-deoxy-D-ribose-5-phosphate acetaldehyde-lyase (D-glyceraldehyde-3-phosphate-forming)): 2-Deoxy-D-ribose 5-phosphate <=> D-Glyceraldehyde 3-phosphate + Acetaldehyde
- MetaCyc DEOXYRIBOSE-P-ALD-RXN: 2-deoxy-D-ribose 5-phosphate <=> D-glyceraldehyde 3-phosphate + acetaldehyde
- Rhea 12821: 2-deoxy-D-ribose 5-phosphate = D-glyceraldehyde 3-phosphate + acetaldehyde
- ModelSEED rxn00784 (2-deoxy-D-ribose-5-phosphate acetaldehyde-lyase (D-glyceraldehyde-3-phosphate-forming); 2-Deoxy-D-ribose-5-phosphate acetaldehyde-lyase; R01066; deoxyribose-phosphate aldolase): deoxyribose-5-phosphate = Acetaldehyde + Glyceraldehyde3-phosphate
- ModelSEED rxn19461 (deoxyribose-phosphate aldolase; 2-deoxy-D-ribose-5-phosphate acetaldehyde-lyase; 2-deoxy-D-ribose-5-phosphate acetaldehyde-lyase (D-glyceraldehyde-3-phosphate-forming); 2-deoxyribose-5-phosphate aldolase; DEOXYRIBOSE-P-ALD-RXN.c; Deoxyribose-phosphate aldolase; deoxyriboaldolase; deoxyribose-5-phosphate aldolase; phosphodeoxyriboaldolase): DEOXY-RIBOSE-5P = Acetaldehyde + Glyceraldehyde3-phosphate
- ModelSEED rxn32827 (Deoxyribose-phosphate aldolase; 2-deoxy-D-ribose-5-phosphate acetaldehyde-lyase; 2-deoxy-D-ribose-5-phosphate acetaldehyde-lyase (D-glyceraldehyde-3-phosphate-forming); 2-deoxyribose-5-phosphate aldolase; deoxyriboaldolase; deoxyribose-5-phosphate aldolase; deoxyribose-phosphate aldolase; phosphodeoxyriboaldolase; rxn245_p): DEOXY-RIBOSE-5P = Acetaldehyde + Glyceraldehyde3-phosphate
- ModelSEED rxn32853 (Deoxyribose-phosphate aldolase; 2-deoxy-D-ribose-5-phosphate acetaldehyde-lyase; 2-deoxy-D-ribose-5-phosphate acetaldehyde-lyase (D-glyceraldehyde-3-phosphate-forming); 2-deoxyribose-5-phosphate aldolase; deoxyriboaldolase; deoxyribose-5-phosphate aldolase; deoxyribose-phosphate aldolase; phosphodeoxyriboaldolase; rxn245_v): DEOXY-RIBOSE-5P = Acetaldehyde + Glyceraldehyde3-phosphate
- VMH DRPA: 2-deoxy-D-ribose 5-phosphate(2-) => Acetaldehyde + Glyceraldehyde 3-phosphate
- VMH DRPAr: 2-deoxy-D-ribose 5-phosphate(2-) => Acetaldehyde + Glyceraldehyde 3-phosphate
